GPM3 (SGD:S000005417)
Organism: Saccharomyces cerevisiae S288C
Type: Gene Ontology causal activity model

Annotated activities:
- GPM3 has no recorded biological process [no data found: GO_REF:0000015]
- GPM3 has no recorded molecular function [no data found: GO_REF:0000015]
Other statements:
- GPM3 (located in cytoplasm) [high throughput direct assay: PMID 14562095]